L-Diiodotyrosine (cpd00779) in ModelSEED biochemistry

formula C9H9I2NO3, charge 0, mass 433.0; SMILES [NH3+][C@@H](Cc1cc(I)c(O)c(I)c1)C(=O)[O-]; InChIKey NYPYHUZRZVSYKL-ZETCQYMHSA-N

Synonyms: (2S)-2-ammonio-3-(3,5-diiodo-4-oxidophenyl)propanoate; (2S)-2-azaniumyl-3-(3,5-diiodo-4-oxidophenyl)propanoate; 3,5-Diiodo-L-tyrosine; 3,5-Diiodotyrosine; 3,5-diiodo-L-tyrosine; 3,5-diiodotyrosine; diiodo-L-tyrosine; diiodotyrosine

KEGG C01060; MetaCyc DIIODO-L-TYROSINE; ChEBI 57506; BiGG 35diotyr

Formed in:
- NADP + I- + 3-Iodo-L-tyrosine <=> NADPH + L-Diiodotyrosine (rxn16363, EC 1.22.1.1)
- 2 NADP + L-Tyrosine + 2 I- <=> 2 NADPH + L-Diiodotyrosine (rxn23647, EC 1.21.1.1, 1.22.1.1)
Consumed in:
- 2-Oxoglutarate + L-Diiodotyrosine <=> L-Glutamate + 3,5-Diiodo-4-hydroxyphenylpyruvate (rxn02294, EC 2.6.1.24)
- H2O2 + 2 L-Diiodotyrosine => 2 H2O + T4 + Dehydroalanine (rxn02295, EC 1.11.1.8)
- H2O2 + L-Diiodotyrosine + 3-Iodo-L-tyrosine => 2 H2O + Dehydroalanine + T3 (rxn02779, EC 1.11.1.8)
- H+ + L-Diiodotyrosine + HI <=> I2 + 3-Iodo-L-tyrosine (rxn06542, EC 1.11.1.8)
- H+ + I- + L-Diiodotyrosine <=> I2 + 3-Iodo-L-tyrosine (rxn39438)